diaziquone
Homo sapiens, Comparative Toxicogenomics Database, MeSH C029108

Diaziquone results in increased expression of mRNA:
- CDKN1A (PMID 8943236)

Diaziquone results in decreased expression of protein:
- MAPT (PMID 16930453)

Interactions in context:
- Acetylcysteine inhibits the reaction [diaziquone results in increased expression of CDKN1A mRNA] (PMID 8943236, 9343371)
- Dicumarol inhibits the reaction [diaziquone results in increased expression of CDKN1A mRNA] (PMID 9343371)
- [NQO1 protein results in increased metabolism of diaziquone] which results in increased expression of CDKN1A mRNA (PMID 9343371)
- [Dicumarol results in decreased activity of NQO1 protein] which results in decreased activity of diaziquone (PMID 2113030)
- NQO1 protein results in increased metabolism of diaziquone (PMID 9343371)
- [NQO1 protein results in increased metabolism of diaziquone] which results in increased abundance of Hydrogen Peroxide (PMID 9343371)
- NQO1 protein results in increased reduction of and results in increased activity of diaziquone (PMID 2113030)
